Reaction: phosphatidylethanolamine + H2O = R total 2 position + 1-Oleoylglycerophosphoethanolamine (Delta 9)
Not balanced or not checked.
Compounds:
- phosphatidylethanolamine (MNXM115; chebi:16038), C7H12NO8P*2, charge 0, SMILES [*]C(=O)OCC(COP(=O)(O)OCCN)OC([*])=O
- H2O (WATER; mnx:WATER), H2O, charge 0, SMILES [H]O[H]
- R total 2 position (MNXM739609; biggM:Rtotal2), CO2*, charge -1, SMILES [*]C(=O)[O-]
- 1-Oleoylglycerophosphoethanolamine (Delta 9) (MNXM9584; biggM:peole_hs), C23H46NO7P, charge 0, SMILES CCCCCCCC/C=C/CCCCCCCC(=O)OCC(O)COP(=O)(O)OCCN

The same reaction in each source database:
- BiGG: H+ + R total 2 position + 1-Oleoylglycerophosphoethanolamine (Delta 9) = H2O H2O + Phosphatidylethanolamine (homo sapiens)

Names: Formation of 1-Oleoylglycerophosphoethanolamine (Delta 9) by Phospholipase A2

Source identifiers: BiGG PEOLE_HSPLA2
MetaNetX MNXR160515
